MNXR167080: reaction in the MetaNetX namespace

Reaction: (4R)-hydroxysphinganine + a fatty acyl-CoA = an N-acyl-(4R)-4-hydroxysphinganine + CoA
Not balanced or not checked.
Compounds:
- (4R)-hydroxysphinganine (MNXM1104918; chebi:64124), C18H40NO3, charge 1, SMILES CCCCCCCCCCCCCC[C@@H](O)[C@@H](O)[C@@H]([NH3+])CO
- a fatty acyl-CoA (MNXM1371183; chebi:77636), C22H31N7O17P3S*, charge -4, SMILES [*]C(=O)SCCNC(=O)CCNC(=O)[C@H](O)C(C)(C)COP(=O)([O-])OP(=O)([O-])OC[C@H]1O[C@@H](N2C=NC3=C2N=CN=C3N)[C@H](O)[C@@H]1OP(=O)([O-])[O-]
- an N-acyl-(4R)-4-hydroxysphinganine (MNXM1107874; chebi:31998), C19H38NO4*, charge 0, SMILES [*]C(=O)N[C@@H](CO)[C@H](O)[C@H](O)CCCCCCCCCCCCCC
- CoA (MNXM727276; chebi:57287), C21H32N7O16P3S, charge -4, SMILES CC(C)(COP(=O)([O-])OP(=O)([O-])OC[C@H]1O[C@@H](N2C=NC3=C2N=CN=C3N)[C@H](O)[C@@H]1OP(=O)([O-])[O-])[C@@H](O)C(=O)NCCC(=O)NCCS

The same reaction in each source database:
- Rhea 35651: (4R)-hydroxysphinganine + a fatty acyl-CoA = an N-acyl-(4R)-4-hydroxysphinganine + CoA + H(+)
